Pathway figure: Diagram highlighting representative examples of Ixodes immune components that impact persistence of Lyme disease agents
Paper: Ixodes Immune Responses Against Lyme Disease Pathogens. Chrysoula Kitsou, et al. Front Cell Infect Microbiol. 2018;8:176. PMC5986905, Figure 1
Text mining of the figure suggests these Homo sapiens genes: IFNG, MFAP1

Caption: Diagram highlighting representative examples of Ixodes immune components that impact persistence of Lyme disease agents. During tick engorgement on a mammalian host, B. burgdorferi (Bb, white color) from an infected host dermis are acquired in ticks (Bb in tick gut indicated in blue color). Ixodes ticks can recognize the presence of pathogens in the incoming blood using multiple immune surveillance mechanisms, including an indirect cross-species signaling mechanism that involves sensing mammalian cytokines like IFNγ (indicated by green dots). Ingested cytokine in the tick initiate microbicidal responses involving a tick STAT, an immune GTPase (IGTPase) and an antimicrobial protein (AMP) like Dae2. In addition, a direct recognition mechanism, such as involving an atypical IMD pathway, is also operative in ticks that limits spirochete levels in the vector. The other classical components of innate immune cascades like Toll and JAK-STAT signaling pathways, which are although represented in Ixodes genome, their roles in direct recognition of B. burgdorferi in Ixodes ticks remain unknown. Additional factors in the gut, such as a feeding induced molecular barrier (di-tyrosine network) and the gut microbiome also impact the persistence of spirochetes. During a subsequent blood meal, Bb (red color) exit the tick gut and disseminate to salivary gland (SG) via hemocoel (H), which contains hemocytes that can also impact microbial survival in the vector.
